Reaction: O2 + 1,2-Dihydroxyfluorene <-> 2-Hydroxy-4-(2-oxo-1,3-dihydro-2H-inden-1-ylidene)but-2-enoic acid (SABIO-RK)